N-acyl-aromatic amino acid:oxygen 2-oxidoreductase
KEGG reaction R13708

## Equation
N-Acyl-L-tyrosine + Oxygen <=> (2E)-N-Acyl-2-dehydrotyrosine + Hydrogen peroxide

## Enzymes
* N-acyl-aromatic-amino-acid desaturase (EC 1.3.3.19)
